Organism: Homo sapiens
Source: PhosphoSitePlus regulatory sites

Modified sites with a known effect (1):
- K53 monomethylation: SGYGGQTkPIFRKKA | domain Ribosomal_L44 | function: molecular association, regulation | protein binding: ETF1 (induced) | PMID 28567122

Protein: RPL36A (ribosomal protein L36a)
UniProt: P83881
